EC 2.3.1.244: 2-methylbutanoate polyketide synthase (BRENDA)
Reaction: 2 malonyl-CoA + [2-methylbutanoate polyketide synthase] + 2 NADPH + 3 H+ + S-adenosyl-L-methionine = (S)-2-methylbutanoyl-[2-methylbutanoate polyketide synthase] + 2 CoA + 2 CO2 + 2 NADP+ + S-adenosyl-L-homocysteine + H2O
Class: Transferases > Acyltransferases > Transferring groups other than aminoacyl groups
Synonyms: LDKS, LocF, lovastatin diketide synthase, LovF
MetaCyc pathways: lovastatin biosynthesis

Protein in Aspergillus terreus: lovF (Q9Y7D5) [Kennedy 1999, Xie 2009, Meehan 2011, Itoh 2018]; studied in [Bhargavi 2018]
Natural substrates and products in Aspergillus terreus: acetyl-CoA + malonyl-CoA + [2-methylbutanoate polyketide synthase] + 2 NADPH + 2 H+ + S-adenosyl-L-methionine -> (S)-2-methylbutanoyl-[2-methylbutanoate polyketide synthase] + 2 CoA + CO2 + 2 NADP+ + S-adenosyl-L-homocysteine + H2O (the enzyme is involved in the lovastatin biosynthetic pathway) [Meehan 2011]
Substrates and products in Aspergillus terreus: acetyl-CoA + malonyl-CoA + [2-methylbutanoate polyketide synthase] + 2 NADPH + 2 H+ + S-adenosyl-L-methionine -> (S)-2-methylbutanoyl-[2-methylbutanoate polyketide synthase] + 2 CoA + CO2 + 2 NADP+ + S-adenosyl-L-homocysteine + H2O (the overall reaction comprises a single condensation reaction followed by alpha-methylation, beta-ketoreduction, dehydration, and alpha,beta enoyl reduction) [Meehan 2011]
Cofactors in Aspergillus terreus: 4'-phosphopantetheine (covalently bound) [Meehan 2011]
Function in Aspergillus terreus: malfunction (a lovF mutant strain produces no lovastatin) [Kennedy 1999]; metabolism (thne enzyme is involved in lovastatin biosynthesis) [Kennedy 1999]; physiological function (enzyme LovF synthesizes the alpha-S-methylbutyrate side chain that is subsequently transferred to monacolin J to yield the cholesterol-lowering natural product lovastatin. The diketide product of LovF is offloaded from the LovF acyl carrier protein domain by the dissociated acyltransferase LovD. LovD primarily interacts with the acyl carrier protein domain of LovF and the protein-protein interactions lead to highly efficient transfer of the diketide product. The catalytic efficiency is enhanced nearly one millionfold when LovF is used as the acyl carrier instead of N-acetylcysteamine) [Xie 2009]; metabolism (the enzyme is involved in the lovastatin biosynthetic pathway) [Meehan 2011]
Subunits in Aspergillus terreus: 277000, calculated from sequence [Meehan 2011]
Molecular weight in Aspergillus terreus: 277000 Da [Meehan 2011]
Application in Aspergillus terreus: synthesis (using a multivector expression system in Saccharomyces cerevisiae, two natural statins from two fungal species, i.e., lovastatin from Aspergillus terreus and FR901512 from Xylaria grammica are reconstituted, but also new statin structures by mixing their genes) [Itoh 2018]
Names used in Aspergillus terreus: LDKS [Kennedy 1999, Bhargavi 2018]; lovastatin diketide synthase [Kennedy 1999, Xie 2009]; LovF [Kennedy 1999, Xie 2009, Itoh 2018, Bhargavi 2018]; LocF [Meehan 2011]

Protein in Aspergillus terreus KM017963 / no activity in Diaporthe ampelina: studied in [Bhargavi 2018]

References:
[Kennedy 1999] Kennedy, J.; Auclair, K.; Kendrew, S.G.; Park, C.; Vederas, J.C.; Hutchinson, C.R. Modulation of polyketide synthase activity by accessory proteins during lovastatin biosynthesis (1999), Science, 284, 1368-1372.
[Xie 2009] Xie, X.; Meehan, M.J.; Xu, W.; Dorrestein, P.C.; Tang, Y. Acyltransferase mediated polyketide release from a fungal megasynthase (2009), J. Am. Chem. Soc., 131, 8388-8389.
[Meehan 2011] Meehan, M.J.; Xie, X.; Zhao, X.; Xu, W.; Tang, Y.; Dorrestein, P.C. FT-ICR-MS characterization of intermediates in the biosynthesis of the alpha-methylbutyrate side chain of lovastatin by the 277 kDa polyketide synthase LovF (2011), Biochemistry, 50, 287-299.
[Itoh 2018] Itoh, H.; Matsui, M.; Miyamura, Y.; Takeda, I.; Ishii, J.; Kumagai, T.; Machida, M.; Shibata, T.; Arita, M. Biosynthesis of novel statins by combining heterologous genes from Xylaria and Aspergillus (2018), ACS Synth. Biol., 7, 2783-2789 .
[Bhargavi 2018] Bhargavi, S.; Praveen, V.; Anil Kumar, M.; Savitha, J. Comparative study on whole genome sequences of Aspergillus terreus (soil fungus) and Diaporthe ampelina (endophytic fungus) with reference to lovastatin production (2018), Curr. Microbiol., 75, 84-91 .